GMP synthase [glutamine-hydrolyzing] (gene GMPS, UniProt P49915, HMDBP00592, locus 3q24); also called GMP synthetase, Glutamine amidotransferase

Organism: Homo sapiens
EC: 6.3.5.2
Location: Cytoplasm
General function: Involved in catalytic activity
Specific function: Involved in the de novo synthesis of guanine nucleotides which are not only essential for DNA and RNA synthesis, but also provide GTP, which is involved in a number of cellular processes important for cell division.
Domains: GATase (PF00117), GMP_synt_C (PF00958), NAD_synthase (PF02540)

Reactions
reaction R01231 (experimental data)
reaction R01230 (experimental data)
reaction R08244 (experimental data)

Associated metabolites
Guanosine triphosphate; Guanosine monophosphate; L-Glutamine (PMID 17159152, 16142895, 17408246, 16809541); Adenosine monophosphate; L-Glutamic acid (PMID 17139284, 17016423, 12069605, 16142895, 7907328); Adenosine triphosphate; Xanthylic acid; Water; Pyrophosphate; Ammonia; 6-Thioxanthine 5'-monophosphate; 6-Thioguanosine monophosphate

Pathways
2-Hydroxyglutric Aciduria (D And L Form) (SMP00136); 4-Hydroxybutyric Aciduria/Succinic Semialdehyde Dehydrogenase Deficiency (SMP00243); Adenine phosphoribosyltransferase deficiency (APRT) (SMP00535); Adenosine Deaminase Deficiency (SMP00144); Adenylosuccinate Lyase Deficiency (SMP00167); AICA-Ribosiduria (SMP00168); Azathioprine Action Pathway (SMP00427); Drug metabolism - other enzymes (map00983); Glutamate Metabolism (SMP00072); GMP biosynthesis; Gout or Kelley-Seegmiller Syndrome (SMP00365); Homocarnosinosis (SMP00385); Hyperinsulinism-Hyperammonemia Syndrome (SMP00339); Lesch-Nyhan Syndrome (LNS) (SMP00364); Mercaptopurine Action Pathway (SMP00428); Mercaptopurine Metabolism Pathway (SMP00609); Mitochondrial DNA depletion syndrome (SMP00536); Molybdenum Cofactor Deficiency (SMP00203); Myoadenylate deaminase deficiency (SMP00537); Purine metabolism (map00230); Purine metabolism (map00230); Purine Nucleoside Phosphorylase Deficiency (SMP00210); Succinic semialdehyde dehydrogenase deficiency (SMP00567); Thioguanine Action Pathway (SMP00430); Xanthine Dehydrogenase Deficiency (Xanthinuria) (SMP00220); Xanthinuria type I (SMP00512); Xanthinuria type II (SMP00513)

Gene Ontology
Biological process: glutamine metabolic process; purine nucleobase biosynthetic process
Cellular component: cytosol
Function: binding; catalytic activity; nucleoside binding; purine nucleoside binding; adenyl nucleotide binding; adenyl ribonucleotide binding; atp binding; ligase activity; ligase activity, forming carbon-nitrogen bonds; carbon-nitrogen ligase activity, with glutamine as amido-n-donor; gmp synthase (glutamine-hydrolyzing) activity
Molecular function: ATP binding; GMP synthase (glutamine-hydrolyzing) activity; GMP synthase activity; pyrophosphatase activity
Process: metabolic process; nitrogen compound metabolic process; cellular nitrogen compound metabolic process; nucleobase, nucleoside, nucleotide and nucleic acid metabolic process; nucleobase, nucleoside and nucleotide metabolic process; nucleoside phosphate metabolic process; nucleotide metabolic process; cellular metabolic process; biosynthetic process; cellular amino acid and derivative metabolic process; cellular amino acid metabolic process; purine nucleotide metabolic process; purine nucleotide biosynthetic process; glutamine family amino acid metabolic process; purine nucleoside monophosphate biosynthetic process; purine ribonucleoside monophosphate biosynthetic process; glutamine metabolic process; gmp biosynthetic process

References
PMID 15489334, PMID 19608861, PMID 17924679, PMID 18187866, PMID 19413330, PMID 8089153, PMID 11110714